prostaglandin H3 (cpd37411) in ModelSEED biochemistry

formula C20H29O5, charge -1; SMILES CC/C=C\C[C@H](O)/C=C/[C@@H]1[C@@H](C/C=C\CCCC(=O)[O-])[C@@H]2C[C@H]1OO2; InChIKey PVTQTOGPOPGQGE-SAMSIYEGSA-M

Synonyms: (5Z)-7-{(1R,4S,5R,6R)-6-[(1E,3S,,5Z)-3-hydroxyocta-1,5-dien-1-yl]-2,3-dioxabicyclo[2.2.1]heptan-5-yl}hept-5-enoate; (5Z)-7-{(1R,4S,5R,6R)-6-[(1E,3S,,5Z)-3-hydroxyocta-1,5-dien-1-yl]-2,3-dioxabicyclo[2.2.1]heptan-5-yl}hept-5-enoic acid; (5Z,9S,11R,13E,15S,17Z)-15-hydroxy-9,11-epidioxyprosta-5,13,17-trienoate; (5Z,9S,11R,13E,15S,17Z)-15-hydroxy-9,11-epidioxyprosta-5,13,17-trienoic acid; (5Z,9alpha,11alpha,13E,15S,17Z)-9,11-Epidioxy-15-hydroxyprosta-5,13,17-trien-1-oic acid; PGH3

MetaCyc CPD-26009; ChEBI 133134

Formed in:
- 2 H+ + Donor-H2 + prostaglandin G3 <=> H2O + Sulfur-Acceptors + prostaglandin H3 (rxn52960)
- 2 O2 + Eicosapentaenoic acid + Donor-H2 <=> H2O + Acceptor + prostaglandin H3 (rxn59028)
Consumed in:
- prostaglandin H3 => Prostaglandin E3 (rxn52961)
- prostaglandin H3 => Prostaglandin D3 (rxn52962)
- Red-Thioredoxin + prostaglandin H3 <=> Prostaglandin F3alpha + Ox-Thioredoxin (rxn57783)
- prostaglandin H3 => prostaglandin I3 (rxn58197)
- prostaglandin H3 <=> thromboxane A3 (rxn60394)